Pathway figure: Karrikins may regulate seed germination and hypocotyl elongation by affecting endogenous phytohormones crosstalk
Paper: Karrikins: Regulators Involved in Phytohormone Signaling Networks during Seed Germination and Seedling Development. Yongjie Meng, et al. Front Plant Sci. 2016;7:2021. PMC5258710, F2

Caption: Karrikins may regulate seed germination and hypocotyl elongation by affecting endogenous phytohormones crosstalk. A hypothesis about the interaction between KARs and endogenous phytohormones: KARs can accelerate seed germination by enhancing GA biosynthesis. At the same time, KARs may inhibit the signals of ABA and IAA. In the following process of seedling establishment, KARs showed significant promotion effect and the expression of IAA1 was down-regulated. It indicates that KARs may promote seedling establishment by inhibiting the IAA signaling pathway. In the gray block schemes, the components of the three phytohormones signaling pathway are showed. They are all composed of biosynthesis genes, phytohormones, receptors, E3 ligases, repressors, transcription factors and response genes.
